EC 3.6.5.4: signal-recognition-particle GTPase (BRENDA) (part 3 of 3)
Reaction: GTP + H2O = GDP + phosphate

Henderson, R.C.; Gao, F.; Jayanthi, S.; Kight, A.; Sharma, P.; Goforth, R.L.; Heyes, C.D.; Henry, R.L.; Suresh Kumar, T.K. Domain organization in the 54-kDa subunit of the chloroplast signal recognition particle (2016), Biophys. J., 111, 1151-1162 .
Organisms: Arabidopsis thaliana
Protein: FFC (P37107)
Natural substrates and products: GTP + H2O -> GDP + phosphate
Metals and ions: Mg2+ (required)
Function: malfunction (deletion of the finger loop abolishes loading of the cpSRP cargo, light-harvesting chlorophyll binding protein); the chloroplast signal recognition particle (cpSRP) is a heterodimer composed of an evolutionarily conserved 54-kDa GTPase (cpSRP54) and a unique 43-kDa subunit (cpSRP43) responsible for delivering light harvesting chlorophyll binding protein to the thylakoid membrane. Determination of in silico three-dimensional model of the structure of cpSRP54 by homology modeling using cytosolic homologues, overview. Single-molecule Foerster resonance energy transfer experiments reveals the presence of at least two distinct conformations. Small angle X-ray scattering shows that the linking region among the GTPase (G-domain) and methionine-rich (M-domain) domains, an M-domain loop, and the cpSRP43 binding C-terminal extension of cpSRP54 are predominantly disordered. The linker and loop segments are observed to play an important role in organizing the domain arrangement of cpSRP54; physiological function (important structural dynamics relevant to cpSRP54's role in the post- and co-translational signaling processes)
Localisation: chloroplast (the chloroplast signal recognition particle (cpSRP) is a heterodimer composed of an evolutionarily conserved 54-kDa GTPase (cpSRP54) and a unique 43-kDa subunit (cpSRP43) responsible for delivering light harvesting chlorophyll binding protein to the thylakoid membrane)
Source tissue: leaf
Variants: S54C/K407C (site-directed mutagenesis, mutations S54C in the N-domain and K407C in the M-domain of cpSRP54r resulting in mutant cpSRP54S54C/K407C); V339N/L370N (site-directed mutagenesis, mutant cpSRP54V339N/L370N of the mature enyme)
Subunits: x * 22400-25600, recombinant M-domain of subunit SRP54, SDS-PAGE and SAXS; heterodimer (the chloroplast signal recognition particle (cpSRP) is a heterodimer composed of an evolutionarily conserved 54-kDa GTPase (cpSRP54) and a unique 43-kDa subunit (cpSRP43) responsible for delivering light harvesting chlorophyll binding protein to the thylakoid membrane. Determination of in silico three-dimensional model of the structure of cpSRP54 by homology modeling using cytosolic homologues. Single-molecule Foerster resonance energy transfer experiments reveals the presence of at least two distinct conformations. Small angle X-ray scattering shows that the linking region among the GTPase (G-domain) and methionine-rich (M-domain) domains, an M-domain loop, and the cpSRP43 binding C-terminal extension of cpSRP54 are predominantly disordered. The linker and loop segments are observed to play an important role in organizing the domain arrangement of cpSRP54. Domain structure, overview. The orientation of the M-domain varies in different SRP54s and bacterial homologues Ffhs, structure comparisons of wild-type and mutants and enzyme from other species, detailed overview. Subunit cpSRP54 exists in at least two different conformations)
Cloning: recombinant expression of C-terminally His6-tagged wild-type and mutant mature cpSRP54 (residues 76-564) in Escherichia coli strain BL21 Star
Purification: recombinant C-terminally His6-tagged wild-type and mutant mature cpSRP54 (residues 76-564) from Escherichia coli strain BL21 Star
Names used: 54-kDa GTPase; chloroplast signal recognition particle; cpSRP; cpSRP54; signal recognition particle 54 kDa protein

Chandrasekar, S.; Sweredoski, M.J.; Sohn, C.H.; Hess, S.; Shan, S.O. Co-evolution of two GTPases enables efficient protein targeting in an RNA-less chloroplast signal recognition particle pathway (2017), J. Biol. Chem., 292, 386-396 .
Organisms: Arabidopsis thaliana
Protein: FFC (P37107)
Natural substrates and products: GTP + H2O -> GDP + phosphate
Metals and ions: Mg2+ (required)
Activators (+): cpFtsY (chlorplastic cell division protein FtsY homologue, a signal recognition particle receptor protein, also shows GTPase activity)
KM: kinetic measurements are performed using a KinTek stopped-flow apparatus with active GTP-bound cpSRP54-cpFtsY complex
Function: evolution (co-evolution of two GTPases enables efficient protein targeting in an RNA-less chloroplast signal recognition particle pathway); the SRP RNAis a universally conserved component of SRP that mediates key interactions between two GTPases in SRP and its receptor, thus enabling rapid delivery of cargo to the target membrane. Notably, this essential RNA is bypassed in the chloroplast (cp) SRP of green plants. The cpSRP and cpSRP receptor GTPases (cpSRP54 and cpFtsY, respectively) interact efficiently by themselves without the SRP RNA, molecular mechanism, overview; physiological function (the signal recognition particle (SRP) is an essential ribonucleoprotein particle that mediates the co-translational targeting of newly synthesized proteins to cellular membranes)
Localisation: chloroplast
Source tissue: leaf
pH optimum: 7.5 (assay at)
Temperature optimum: 25 °C (assay at)
Cloning: gene CPSRP54, recombinant overexpression of His6-tagged signal recognition particle protein cpSRP54 in Escherichia coli strain Rosetta, coexpression with signal recognition particle activator protein cpFtsY forming the cpSRP54-cpFtsY complex
Purification: recombinant His6-tagged signal recognition particle protein cpSRP54 from Escherichia coli strain Rosetta by nickel affinity chromatography, cation exchange chromatography, and anion exchange chromatography
Names used: cpSRP54

Wild, K.; Bange, G.; Motiejunas, D.; Kribelbauer, J.; Hendricks, A.; Segnitz, B.; Wade, R.C.; Sinning, I. Structural basis for conserved regulation and adaptation of the signal recognition particle targeting complex (2016), J. Mol. Biol., 428, 2880-2897 .
Organisms: Canis lupus familiaris
Protein: SRP54 (P61010), SRPRA (P06625) (subunits SRP54 (or SRbeta) and SRalpha)
Natural substrates and products: GTP + H2O -> GDP + phosphate
Metals and ions: Mg2+ (required)
Function: malfunction (deletion of the N-terminal transmembrane domain of SRbeta does not effect receptor dimerization but reveals a cryptic translocation signal that overlaps the GTPase domain. Deletion of the G-1 region, (SRbetaD5) which comprises part of the SRbeta GTPase domain, abolishes binding to SRalpha. A mutant SRbeta containing an amino acid substitution allows the GTPase domain to bind XTP dimerizes with SRalpha most efficiently in the presence of XTP or XDP, but not ATP); analysis of binding of wild-type and mutant SRalpha and SRbeta by gel filtration and immunoprecipitation, overview. SRX2, the minimum SRbeta binding domain of SRalpha, binds to the GTPase domain of SRbeta, no other regions of SRalpha are observed to bind to SRbeta. Structural basis for conserved regulation and adaptation of the signal recognition particle targeting complex, overview; physiological function (the signal recognition particle (SRP) is a ribonucleoprotein complex with a key role in targeting and insertion of membrane proteins. The two SRP GTPases, SRP54 (Ffh in bacteria) and FtsY (SRalpha in eukaryotes), form the core of the targeting complex (TC) regulating the SRP cycle. The architecture of the TC and its stimulation by RNA has been described for the bacterial SRP system while this information is lacking for other domains of life)
Localisation: endoplasmic reticulum membrane (peripheral membrane SRalpha subunit, the transmembrane SRbeta subunit is anchoring SRalpha on the endoplasmic reticulum membrane); membrane (peripheral membrane SRalpha subunit, the transmembrane SRbeta subunit is anchoring SRalpha on the endoplasmic reticulum membrane); the domain of SRalpha that binds SRbeta does so by binding directly to the nucleotide bound form of the GTPase domain of SRbeta. Additional level of regulation of SRP receptor function based on regulated dissociation of the receptor subunits
Variants: D181N (site-directed mutagenesis of SRP54 (or SRbeta), the mutant shows the wild-type phenotype and binding of SRalpha at wild-type level, but no binding in absence of GTP. SRalpha binding to D181N can be restored to some level by adding back nucleotide, i.e. GTP, GDP, XTP or XDP, but not with ATP); G118L (site-directed mutagenesis of SRP54 (or SRbeta), the mutant shows a temperature-sensitive phenotype and binding of SRalpha at wild-type level); G118L/D181N (site-directed mutagenesis of SRP54 (or SRbeta) and weak binding of SRalpha); H119L (site-directed mutagenesis of SRP54 (or SRbeta), the mutant shows the wild-type phenotype and binding of SRalpha at wild-type level); K75I (site-directed mutagenesis of SRP54 (or SRbeta), the mutant shows a temperature-sensitive phenotype and no binding of SRalpha); K75I/H119L (site-directed mutagenesis of SRP54 (or SRbeta), the mutant shows a null mutant phenotype and no binding of SRalpha); construction of several deletion mutants: SRbeta-DELTATM, SRbetaDELTA4, SRbetaDELTA5, SRbeta1C1-DELTATM, SRbeta-DELTAloop, and SRbeta-loop2, phenotypes, altered SRalpha binding of the truncated mutants, overview. Deletion of the last 6 amino-acids from the carboxyl-terminus of the SRbeta GTPase domain results in a molecule (SRbetaC1) with primarily type I topology, similar to SRbeta; N178K (site-directed mutagenesis of SRP54 (or SRbeta), the mutant shows a temperature-sensitive phenotype and weak binding of SRalpha)
Subunits: heterodimer (the signal recognition particle (SRP) receptor is a heterodimer of two polypeptides (SRalpha and SRbeta) that each contain a GTP binding domain. The GTP binding domain in the peripheral membrane SRalpha subunit has a well defined role in regulating targeting of SRP ribosome-nascent chain complexes to the translocon. Without bound GTP, the empty form of the SRbeta GTPase domain is unable to dimerize with SRalpha); determination of the crystal structure of the GTPase heterodimers, and structure comparisons, overview
Crystal structure: SRalpha and SRbeta complex, X-ray diffraction structure determination and analysis
Names used: SR; SRP GTPase

Faoro, C.; Ataide, S. Structural insights into the G-loop dynamics of E. coli FtsY NG domain (2019), J. Struct. Biol., 208, 107387 .
Organisms: Escherichia coli
Protein: ffh (P0AGD7), ftsY (P10121) (SRP receptor FtsY and the SRP protein Ffh)
Natural substrates and products: GTP + H2O -> GDP + phosphate
Substrates and products: comparison of the nucleotide-free and GTP-bound structures of FtsY, catalytic mechanism and role of Mg2+, detailed overview
Metals and ions: Mg2+ (required, role of a magnesium ion during the GDP and GTP-bound states, overview. The binding of magnesium in the nucleotide site causes the reorientation of the beta-and gamma-phosphate groups toward the jaws of the P-loop and stabilizes the binding of the nucleotide, creating a network of hydrogen and water-bridge interactions)
Function: analysis of the G-loop dynamics of FtsY NG domain, overview. The combination of high-resolution and multiple solved structures of FtsYNG in different states reveals a distinct sensor-relay system of the unique GTPase receptor. A nucleotide sensing function of the P-loop assists FtsYNG in nucleotide-binding and contributes to modulate nucleotide binding properties in SRP GTPases. A reorganization of the other G-loops and the insertion binding domain (IBD) is observed only upon transition from a diphosphate to a triphosphate nucleotide. The binding of magnesium in the nucleotide site causes the reorientation of the beta-and gamma-phosphate groups toward the jaws of the P-loop and stabilizes the binding of the nucleotide, creating a network of hydrogen and water-bridge interactions. An alternative conformation of the P-loop senses nucleotide-binding, FtsY P-loops dynamics, mechanism, detailed overview
Crystal structure: purified recombinant isolated FtsYNG domain in the nucleotide-free (apo) form, the GDP-bound, and the non-hydrolysable GTP-bound form (including GMPPNP (5'-guanylyl imidodiphosphate) and GMPPCP (beta,gamma-methyleneguanosine 5'-triphosphate)), X-ray diffraction structure determination and analysis at 1.22-1.88 A resolution
Cloning: genes ftsY and ffh, sequence comparisons
Names used: FtsY; signal recognition particle receptor; SRP GTPase; SRP receptor

Jadhav, B.; McKenna, M.; Johnson, N.; High, S.; Sinning, I.; Pool, M.R. Mammalian SRP receptor switches the Sec61 translocase from Sec62 to SRP-dependent translocation (2015), Nat. Commun., 6, 10133 .
Organisms: Homo sapiens, Mus musculus, Thermochaetoides thermophila, Thermochaetoides thermophila CBS 144.50, Thermochaetoides thermophila DSM 1495, Thermochaetoides thermophila IMI 039719
Protein: SRPRA (P08240), SRPRB (Q9Y5M8) (subunits SRalpha and SRbeta) [Homo sapiens]; Srpra (Q9DBG7), Srprb (P47758) (subunits SRalpha and SRbeta) [Mus musculus]; CTHT_0050420 (G0SD15) (signal recognition particle 54 kDa protein subunit with GTPase activity) [Thermochaetoides thermophila, Thermochaetoides thermophila CBS 144.50, Thermochaetoides thermophila DSM 1495, Thermochaetoides thermophila IMI 039719]
Natural substrates and products: GTP + H2O -> GDP + phosphate [Homo sapiens, Mus musculus, Thermochaetoides thermophila, Thermochaetoides thermophila IMI 039719, Thermochaetoides thermophila DSM 1495, Thermochaetoides thermophila CBS 144.50]
Substrates and products: both SRalpha and SRbeta are GTPases [Homo sapiens, Mus musculus, Thermochaetoides thermophila, Thermochaetoides thermophila IMI 039719, Thermochaetoides thermophila DSM 1495, Thermochaetoides thermophila CBS 144.50]
Metals and ions: Mg2+ (required) [Homo sapiens, Mus musculus, Thermochaetoides thermophila]
Function: evolution (SR ribosome binding is evolutionarily conserved) [Homo sapiens, Mus musculus]; evolution (SR ribosome binding is evolutionarily conserved. Unlike the ribosome-binding activity of human SRalpha, CtSRalpha is unable to destabilize the interaction between protein translocase subunit Sec61beta and the Sec translocase-associated endoplasmic reticulum membrane protein Sec62, suggesting that this interaction is specific to higher eukaryotes) [Thermochaetoides thermophila]; malfunction (in contrast to the Sec61beta-SRalpha cross-link species, which increase in abundance when SR is added to EKRMs (membranes stripped of ribosomes with EDTA and high salt), most other Sec61beta-derived cross-linked adducts are reduced, in particular, the cross-link between Sec61beta and Sec62. A mutant SRP receptor, which contains only the SRX domain of SRalpha (SRalpha126/betaDN), shows a much weaker reduction in Sec61beta-Sec62 crosslinking) [Homo sapiens, Mus musculus]; metabolism (two distinct pathways deliver secretory proteins to the Sec61 protein translocase in the endoplasmic reticulum (ER) membrane. The canonical pathway requires the signal recognition particle (SRP) and its cognate receptor (SR), and targets ribosome-associated proteins to the Sec translocase. The SRP-independent pathway requires the Sec translocase-associated ER membrane protein Sec62 and can be uncoupled from translation. SR switches translocons to SRP-dependent translocation by displacing Sec62. This activity localizes to the charged linker region between the longin and GTPase domains of SRalpha. A second pathway promotes ribosome binding and is conserved between all eukaryotes. These specific regions in SRalpha reprogramme the Sec translocon and facilitate recruitment of ribosome-nascent chain complexes) [Homo sapiens, Mus musculus]; binding of SR to Sec61 positions SRalpha close to Sec61beta [Homo sapiens, Mus musculus]; physiological function (two distinct pathways deliver secretory proteins to the Sec61 protein translocase in the endoplasmic reticulum (ER) membrane. The canonical pathway requires the signal recognition particle (SRP) and its cognate receptor (SR), and targets ribosome-associated proteins to the Sec translocase. The SRP-independent pathway requires the Sec translocase-associated ER membrane protein Sec62 and can be uncoupled from translation. SR switches translocons to SRP-dependent translocation by displacing Sec62. This activity localizes to the charged linker region between the longin and GTPase domains of SRalpha. Both SRalpha and SRbeta are GTPases. SR inhibits translocation of Sec62-dependent substrates) [Homo sapiens, Mus musculus]
Localisation: endoplasmic reticulum membrane [Homo sapiens, Mus musculus, Thermochaetoides thermophila]; membrane (peripheral membrane protein subunit SRalpha, which is anchored to the membrane by the 30 kDa subunit SRbeta, that has a single N-terminal transmembrane domain and short luminal domain) [Homo sapiens, Mus musculus]
Variants: construction of a bi-cistronic construct containing human SRalpha subunit and murine SRbeta subunit lacking the transmembrane domain and cloning in the pET16b vector. Linker deletion variants of SR are created using the same construct [Homo sapiens, Mus musculus]; while CtSRalpha complexed with SRbetaDELTAN can bind ribosomes, both CtSRbetaDELTAN alone and the minimal CtSRalpha138/SRbetaDELTAN complex are unable to bind ribosomes. Full-length CtSRalpha alone readily binds to the ribosomes in a sedimentation assay, as well as to canine ribosomes [Thermochaetoides thermophila]
Subunits: heterodimer (1 * 70000, subunit SRalpha, + 1 * 30000, subunit SRbeta, SDS-PAGE) [Homo sapiens, Mus musculus]; in eukaryotes, SR is composed of two subunits, the 70 kDa peripheral membrane protein SRalpha, which is anchored to the membrane by the 30 kDa SRbeta, which has a single N-terminal transmembrane (TM) domain and short luminal domain. Both SRalpha and SRbeta are GTPases [Homo sapiens, Mus musculus]
Cloning: recombinant expression of His-tagged chimeric enzyme constructs in Escherichia coli strain BL21 (DE3) [Mus musculus]; recombinant expression of His-tagged chimeric enzyme constructs in Escherichia coli strain BL21(DE3) [Homo sapiens, Thermochaetoides thermophila]
Purification: recombinant His-tagged chimeric enzyme constructs from Escherichia coli strain BL21 (DE3) by nickel affinity chromatography,anion exchange chromatography, and cation exchange chromatography, followed by gel filtration [Mus musculus]; recombinant His-tagged chimeric enzyme constructs from Escherichia coli strain BL21(DE3) [Thermochaetoides thermophila]; recombinant His-tagged chimeric enzyme constructs from Escherichia coli strain BL21(DE3) by nickel affinity chromatography,anion exchange chromatography, and cation exchange chromatography, followed by gel filtration [Homo sapiens]
Names used: CtSR [Thermochaetoides thermophila]; GTPase [Homo sapiens, Mus musculus, Thermochaetoides thermophila]; signal recognition particle receptor subunit alpha [Homo sapiens, Mus musculus]; signal recognition particle receptor subunit beta [Homo sapiens, Mus musculus]; SRalpha [Homo sapiens, Mus musculus]; SRPRA (gene name, subunit SRalpha) [Homo sapiens, Mus musculus]; SRPRB (gene name, subunit SRbeta) [Homo sapiens, Mus musculus]

Wild, K.; Juaire, K.D.; Soni, K.; Shanmuganathan, V.; Hendricks, A.; Segnitz, B.; Beckmann, R.; Sinning, I. Reconstitution of the human SRP system and quantitative and systematic analysis of its ribosome interactions (2019), Nucleic Acids Res., 47, 3184-3196 .
Organisms: Homo sapiens
Protein: SRPRA (P08240), SRPRB (Q9Y5M8) (subunits SRalpha and SRbeta)
Natural substrates and products: GTP + H2O -> GDP + phosphate
Substrates and products: both SRalpha and SRbeta are GTPases
Metals and ions: Mg2+ (required)
Function: reconstitution of the human SRP system and quantitative and systematic analysis of its ribosome interactions, as well as interactions within the SRP complex, overview. SRP RNA does not bind to the ribosome, while signal recognition particle (SRP) binds with nanomolar affinity involving a two-step mechanism of the key-player SRP GTPase, SRP54. SRP54 is the major determinant of SRP-ribosome interaction. Modulation of SRP-ribosome interaction by signal recognition particle receptor (SR). As long as SRP54 is not assembled into SRP, ribosome binding is of moderate affinity at most. Separating SRP biogenesis in two parts, a nucleolar and a cytosolic one, is essential for correct SRP assembly. Affinity of the entire recombinant SRPS/SR system to RNCs exposing an SRP-targeting signal; physiological function (co-translational protein targeting to membranes depends on the regulated interaction of two ribonucleoprotein particles (RNPs): the ribosome and the signal recognition particle (SRP). Human SRP is composed of an SRP RNA and six proteins with the SRP GTPase SRP54 forming the targeting complex with the heterodimeric SRP receptor (SRalphabeta) at the endoplasmic reticulum membrane)
Localisation: endoplasmic reticulum membrane
Source tissue: separating SRP biogenesis in two parts, a nucleolar and a cytosolic one, is essential for correct SRP assembly
Variants: two-site binding analysis of the SRP54DELTAC-ribosome interaction. Having a signal sequence fused to SRP54 or presented by the ribosome does not seem to significantly change SRP binding to the ribosome
Subunits: heterodimer
Cloning: recombinant large-scale production of all human SRP components and the reconstitution of homogeneous signal recognition particle (SRP) and signal recognition particle receptor (SR) complexes
Names used: signal recognition particle receptor subunit alpha; signal recognition particle receptor subunit beta; SRalpha; SRbeta; SRP GTPase; SRPRA (gene name, subunit SRalpha); SRPRB (gene name, subunit SRbeta)

Jadhav, B.; Wild, K.; Pool, M.R.; Sinning, I. Structure and switch cycle of SRbeta as ancestral eukaryotic GTPase associated with secretory membranes (2015), Structure, 23, 1838-1847 .
Organisms: Thermochaetoides thermophila, Thermochaetoides thermophila CBS 144.50, Thermochaetoides thermophila DSM 1495, Thermochaetoides thermophila IMI 039719
Protein: CTHT_0050420 (G0SD15) (signal recognition particle 54 kDa protein subunit with GTPase activity) [Thermochaetoides thermophila, Thermochaetoides thermophila CBS 144.50, Thermochaetoides thermophila DSM 1495, Thermochaetoides thermophila IMI 039719]
Natural substrates and products: GTP + H2O -> GDP + phosphate [Thermochaetoides thermophila, Thermochaetoides thermophila IMI 039719, Thermochaetoides thermophila DSM 1495, Thermochaetoides thermophila CBS 144.50]
Substrates and products: both SRalpha and SRbeta are GTPases [Thermochaetoides thermophila, Thermochaetoides thermophila IMI 039719, Thermochaetoides thermophila DSM 1495, Thermochaetoides thermophila CBS 144.50]
Metals and ions: Mg2+ (required, residues Thr64 and Ser107 are directly involved in magnesium coordination) [Thermochaetoides thermophila]
Function: evolution (the signal recognition particle receptor SRbeta belongs to the Ras-family of small monomeric GTPases, specific differences to the Arf and Sar1 families with implications for GTPase regulation are determined, overview. SRbeta is the oldest member of all small GTPases branching first in eukaryotic evolution) [Thermochaetoides thermophila]; the structures of the SRbeta-GTPase in its GTP- and GDP-states describe a switch cycle revealing a fixed switch II region. The linker region between the N-terminal SRX domain and the C-terminal NG domain of SRalpha is crucial for ribosome binding of the SR. Analysis of the structure of the ctSRbeta-GTP/SRX complex and of ctSRbeta-GDP complex, overview. The conformation of SRbeta does not directly influence ribosome binding but rather regulates the SRX interaction during the switch cycle. ctSRbeta contains all consensus fingerprints that define the SRbeta family, which like for all GTPases cluster around the nucleotide. The fingerprints are GxxxxGKS/T64 for the P loop, TxxS107 within the switch I region (residues 99-110), DxPGHxxLR154 within the switch II region (residues 146-160), and NKxD253 for the guanine binding pocket. The catalytic residue His150 is in a resting position pointing outward of the active center, rendering the ctSRbeta-GTP/SRX complex inactive. The histidine is tied to the backbone nitrogen of Lys152 within switch II and therefore it must be available in the deprotonated form. A unique feature of SRbeta applies to the switch II fingerprint. The conserved fingerprint within Arf and Sar1 writes as DxGG(QArf/HSar1)xxxRxW, and this signature is the prerequisite for the family-specific interswitch toggle mechanism. While most of the fingerprint is conserved in the SRb family, the first glycine is replaced by the rigid proline and the terminal tryptophan is not present. CtSRX not only contacts switch I, but also interacts with the N-terminal turn of helix alpga2 (HxxL153) in the switch II region. Most importantly, the C-terminal Pi-helical turn of helix alpha1x (X1xxFFX2) sequesters the catalytic histidine His150 away from the active center [Thermochaetoides thermophila]; physiological function (the signal recognition particle receptor (SR) targets nascent protein chains to the endoplasmic reticulum. The eukaryotic SR consists of the two GTPases SRalpha and SRbeta. SRbeta-GTP interacts with ribosomes only in presence of SRalpha) [Thermochaetoides thermophila]
Localisation: endoplasmic reticulum membrane [Thermochaetoides thermophila]; membrane (SRbeta is an integral membrane component of the signal recognition particle (SRP) receptor) [Thermochaetoides thermophila]; ribosome (the SRbeta-ribosome interaction relies on SRalpha, when SRbeta is in the GTP-bound state) [Thermochaetoides thermophila]
Subunits: heterodimer (SRP GTPases are multi-domain proteins. SRalpha consists of an N-terminal SNARE-like Longin domain (SRX domain) that is connected by a long flexible linker to the NG domain, which harbors the GTPase activity. The SRX domain is responsible for interaction with the SRbeta GTPase in a GTP-dependent manner) [Thermochaetoides thermophila]; monomer (SRbeta is a small monomeric GTPase) [Thermochaetoides thermophila]
Crystal structure: purified recombinant SRbeta in complex with the SRX domain of SRalpha in the GTP-bound state and of GDP- and GDP-Mg2+-bound SRbeta, X-ray diffraction structure determination and analysis at 1.9-3.2 A resolution [Thermochaetoides thermophila]
Cloning: gene CTHT_0050420, sequence comparisons [Thermochaetoides thermophila]
Names used: CtSR [Thermochaetoides thermophila]; SRbeta GTPase [Thermochaetoides thermophila]; SRP GTPase [Thermochaetoides thermophila]